Events in order:
1. Molecular initiating event: Increased LCN2/iron complex  binds to SLC22A17 receptor in neuron [molecular level]
2. Key event: Increased intracelluar Iron accumulation [cellular level]
3. Key event: Neuronal dysfunction [cellular level]
4. Adverse outcome: Neurological disorder [individual level]

Causal links:
- Increased LCN2/iron complex  binds to SLC22A17 receptor in neuron -> Increased intracelluar Iron accumulation (adjacent, evidence moderate, quantitative understanding high)
- Increased intracelluar Iron accumulation -> Neuronal dysfunction (adjacent, evidence high, quantitative understanding high)
- Neuronal dysfunction -> Neurological disorder (adjacent, evidence moderate, quantitative understanding low)

Taxa (evidence): Homo sapiens (moderate)
Life stages: Old Age (moderate)

Name: Increased LCN2/iron complex leading to neurological disorders
Adverse outcome pathway 498, AOP-Wiki. Short name: Lipocalin 2/Iron complex increases, Cognative dysfunction

Abstract:
Iron accumulation in the brain has been implicated in the development of various neurological disorders, including Parkinson's disease, Alzheimer's disease, Huntington's disease, and multiple sclerosis. In Parkinson's disease, iron accumulation has been observed in the substantia nigra (SN), a region of the brain that is particularly vulnerable to degeneration in this disease. Iron can catalyze the production of reactive oxygen species (ROS) and cause oxidative damage to neurons, which can contribute to neurodegeneration. In Alzheimer's disease, iron accumulation has been observed in the hippocampus and cerebral cortex, regions of the brain that are affected in this disease. Iron can also contribute to the aggregation of beta-amyloid protein, a hallmark feature of Alzheimer's disease. In Huntington's disease, iron accumulation has been observed in the caudate nucleus and putamen, regions of the brain that are affected in this disease. Iron can also contribute to the aggregation of mutant huntingtin protein, which is a key pathological feature of Huntington's disease. In multiple sclerosis, iron accumulation has been observed in lesions in the brain and spinal cord, and may contribute to demyelination and neurodegeneration in this disease. Overall, iron accumulation in the brain can contribute to the development of various neurological disorders through multiple mechanisms, including oxidative stress, protein aggregation, and neuroinflammation.

Known modulating factors:
Modulating Factor (MF) | Influence or Outcome | KER(s) involved
| |

References:
•Hyatt, G. A., & Dowling, J. E. (1997). Retinoic acid. A key molecule for eye and photoreceptor development. Investigative ophthalmology & visual science, 38(8), 1471-1475.
•Marsh-Armstrong, N., McCaffery, P., Gilbert, W., Dowling, J. E., & Dräger, U. C. (1994). Retinoic acid is necessary for development of the ventral retina in zebrafish. Proceedings of the National Academy of Sciences, 91(15), 7286-7290.
•Luo, T., Sakai, Y., Wagner, E., & Dräger, U. C. (2006). Retinoids, eye development, and maturation of visual function. Journal of neurobiology, 66(7), 677-686.
•Hyatt, G. A., Schmitt, E. A., Marsh-Armstrong, N., McCaffery, P., Drager, U. C., & Dowling, J. E. (1996). Retinoic acid establishes ventral retinal characteristics. Development, 122(1), 195-204.
•Kam, R. K. T., Deng, Y., Chen, Y., & Zhao, H. (2012). Retinoic acid synthesis and functions in early embryonic development. Cell & bioscience, 2(1), 11.
•Matt, N., Dupé, V., Garnier, J. M., Dennefeld, C., Chambon, P., Mark, M., & Ghyselinck, N. B. (2005). Retinoic acid-dependent eye morphogenesis is orchestrated by neural crest cells. Development, 132(21), 4789-4800.
•Duester, G. (2009). Keeping an eye on retinoic acid signaling during eye development. Chemico-biological interactions, 178(1-3), 178-181.
•Le, H. G. T., Dowling, J. E., & Cameron, D. J. (2012). Early retinoic acid deprivation in developing zebrafish results in microphthalmia. Visual neuroscience, 29(4-5), 219-228.